Reaction: CDP (MNXM1102191) + a reduced thioredoxin (MNXM741335) = dCDP (MNXM411) + an oxidized thioredoxin (MNXM729078) + H2O (WATER)
Mass and charge balanced.

The same reaction in each source database:
- MetaCyc: dCDP + an oxidized thioredoxin + H2O <= CDP + a reduced thioredoxin

Names: ribonucleoside-diphosphate reductase
EC numbers: 1.17.4.1 (ribonucleoside-diphosphate reductase)
Source identifiers: MetaCyc CDPREDUCT-RXN
MetaNetX MNXR146328
